Curated chemical-gene interactions, Comparative Toxicogenomics Database
Organism: Cavia

The compound results in decreased activity of protein:
- PDE3A (PMID 7687727)

Compound: NSP 804 (MeSH C082247)
